Traynard_MultiLevel_MamCC_Apr2016 (GINsim logical model, repository colomoto/colomoto-docker)

This model is an extension of the seminal model of the G1/S restriction point control of mammalian cell cycle, published by Fauré et al (2006). We have used model-checking and computing tree logics (CTL) to progressively refine Fauré's model in order to fit recent experimental observations. The resulting model accounts for the sequential activation of cyclins, the role of Skp2, and emphasizes a multifunctional role for the cell cycle inhibitor Rb.


Species
- CycD: levels 0-1; fixed. CycD stands here for the whole cdk4/6-Cyclin D complex. The positive signals or growth factors ultimately elicit the activation of Cyclin D in the cell. CycD level depends on the presence of growth factor.  Here, Cyc D is considered as  a constant input, maintained through the positive loop. In our model, CycD is necessary for the inactivation of the retinoblastoma protein Rb, and for the sequestration of p27/Kip1.
- Rb: levels 0-2. Rb is a key tumour suppressor, which is found mutated in a large variety of cancers.  Rb is expressed in the absence of the cyclins, which inhibit it by phosphorylation. The phosphorylation of Rb is a progressive process (Henley et al., 2012).  The phosphorylation of Rb begins in early G1 phase, involving CycD:CDK complexes (Narasimha et al., 2014). This allows some E2F to be released and initiates the transcription and subsequent production of CycE. The CycE:CDK2 kinase activity then leads to hyper-phosphorylation of Rb. As the majority of phosphorylation sites on Rb need to be modified to ab
- E2F: levels 0-1. E2F  factors form dimeric transcription factors,with members of the DP family. The E2F family is usually divided into activators E2Fs (E2F1, E2F2, E2F3a) and repressors E2Fs (E2F3b, E2F4, E2F5), plus the recently discovered E2F6, E2F7 and E2F8, whose structure, regulation and mode of action are slightly different from those of the regular E2Fs (Dimova and Dyson, 2005).  In our present model, E2F represents the activator members (together with their DP partners), the other E2Fs being implicit. E2F is active in the absence of Rb, that blocks E2F self-transcriptional activation (Helin, 1998), and
- CycE: levels 0-1. CycE stands here for the whole cdk2-Cyclin E complex. At the G1/S transition, E2F activates the transcription of Cyclin E. CycE activity requires the presence of E2f and the absence of Rb (Helin, 1998).
- CycA: levels 0-1. CycA stands here for the whole cdk2-Cyclin A complex. The transcription of CycA is activated by E2F in the absence of Rb, which blocks this activation, slightly after Cyclin E, when Rb is more completely inactivated (Helin, 1998, Zhang et al., 2000), in the absence of Cdc20, as well as of the pair formed by Cdh1 and UbcH10,  which both lead to the degradation of CycA (Harper et al., 2002; Rape and Kirschner, 2004). CycA is stable in the absence of its inhibitors Rb, Cdc20, and of the pair Cdh1 and UbcH10. The action of CycA contributes to maintain Rb and p27 inhibition, inactivates E2F and Cyc
- CycB: levels 0-1. Stands for Cdk2/Cyclin B. During M phase, Cyclin B activates Cdc20, sowing the seeds of its own destruction, since CycB is a target of Cdc20.  CycB is active in the absence of both Cdc20 and Cdh1, which target CycB for destruction (Harper et al, 2002).
- p27: levels 0-2. p27 is a cdk inhibitor that sequesters cdk2/Cyclin E (CycE) and cdk2/Cyclin A (CycA), preventing them from phosphorylating their targets (reviewed in Coqueret, 2003). A saturation of p27 inhibitory activity by the different cyclins is also  considered in the corresponding logical rule.  p27 is phosphorylated by Cyclin E and Cyclin A associated CDKs, and Skp2 promotes the degradation of phosphorylated p27.   Cyclin D also sequestrates p27 during the cell cycle, but a direct inhibition of p27 by CycD overlooks the role of p27 in the transition from G1 to S. We associate a ternary node with p27 a
- Cdc20: levels 0-1. Cdc20 is one of the activator of the APC, which is an important E3 ubiquitin ligase that is activated in a cyclic fashion (reviewed in Harper et al., 2002) .  Cdc20 is responsible for the metaphase-to-anaphase transition: it activates separase through the destruction of its inhibitor securin; this activation elicits the cleavage of the cohesin complexes that maintain the cohesion between the sister chromatids, thus leading to their separation. Cdc20 also participates in degrading CycA, and indirectly activates Cdh1. CycB indirectly activates Cdc20 (Harper et al., 2002).
- Cdh1: levels 0-1. Cdh1 is one of the activator of the APC, which is an important E3 ubiquitin ligase that is activated in a cyclic fashion (reviewed in Harper et al., 2002) .  Around the G2-to-M-phase transition, CycA inactivates Cdh1, which switches the APC OFF, allowing Cyclin B to appear.  Cdh1 completes CycA and CycB inactivation, and inactivates Cdc20.  In absence of its inhibitors, E2F can be reactivated and a new cycle begins. The activity of Cdh1 requires the absence of CycB and CycA, which inhibit it by phosphorylation (Harper et al., 2002). Cdc20 further activates Cdh1 (Novak and Tyson, 2004). Cdh1 ca
- UbdH10: symbol UbcH10; levels 0-1. The E2 ubiquitin conjugating enzyme UbcH10 is necessary for Cdh1 dependent degradation of Cyclin A and Cyclin B, but not of the other APC substrates. UbcH10 activity can be maintained in the presence of Cdh1 when at least one of its other targets is present (CycA, Cdc20, or CycB) : "Throughout mitosis, the APC/C is saturated with targeting proteins, which spares UBE2C degradation as well as APC/C inactivation. After complete target protein destruction, the APC/C ubiquitinates UBE2C." (Meyer and Rape, 2011; Rape and Kirschner, 2004).  Once all of Cdh1 substrates have been degraded, UbcH10 can u
- Skp2: levels 0-1. "Skp2 is an F box protein and constitutes the substrate recognition subunit of an SCF (Skp1/Cul1/F box protein) ubiquitin ligase complex that targets the CKIs p21 and p27 for degradation. Degradation of Skp2 by APC/CCdh1 contributes to increase the levels of these CKIs in quiescent cells." (Guardavaccaro & Pagano, 2006)  "Unphosphorylated pRb is also able to bind APC/CCdh1. pRb acts as a modulator of APC/CCdh1 ubiquitination activity and enhances the degradation of Skp2, thus promoting the accumulation of p27 and cell-cycle exit."  (Santamaria & Pagano, 2007)

Logical rules
- Rb: level 2 if not CycD and not CycE and ((not CycA and not CycB) or p27); level 2 if not CycD and p27 and CycE and (not CycA or not CycB); level 1 if CycD and not CycE and not CycA and not CycB; level 1 if not CycD and p27 and CycE and CycA and CycB; level 1 if CycD and (CycE or CycA or CycB) and p27; level 0 if not p27 and CycE; level 0 if not CycE and (CycA or CycB) and not p27; otherwise 0
   inputs: CycD (inhibits), CycE (inhibits), CycB (inhibits), p27 (activates), CycA (inhibits)
- E2F: level 1 if (not CycA or (p27:1 and not Skp2) or p27:2) and not Rb and not (Cdc20 and CycB); otherwise 0
   inputs: Rb (inhibits), Cdc20 (inhibits), CycB (inhibits), p27 (regulates), CycA (inhibits), Skp2 (inhibits)
- CycE: level 1 if E2F and not Rb; otherwise 0
   inputs: Rb (inhibits), E2F (activates)
- CycA: level 1 if ((E2F and not Rb) or CycA) and (not UbcH10 or (not Cdh1 and not Cdc20)); otherwise 0
   inputs: Rb (inhibits), Cdc20 (inhibits), E2F (activates), Cdh1 (inhibits), CycA (activates), UbdH10 (inhibits)
- CycB: level 1 if (not UbcH10 or not Cdc20) and not Cdh1; otherwise 0
   inputs: Cdc20 (inhibits), Cdh1 (inhibits), UbdH10 (inhibits)
- p27: level 2 if not CycD and ((not CycB and (not CycA or p27) and (not CycE or (p27:2 and not CycA))) or not Skp2); level 1 if CycD and ((not CycB and (not CycA or p27) and (not CycE or (p27:2 and not CycA))) or not Skp2); otherwise 0
   inputs: CycD (inhibits), CycE (inhibits), CycB (inhibits), p27 (regulates), CycA (inhibits), Skp2 (inhibits)
- Cdc20: level 1 if CycB; otherwise 0
   inputs: CycB (activates)
- Cdh1: level 1 if (not CycA or (p27:1 and not Skp2) or p27:2) and (not CycB or p27); otherwise 0
   inputs: CycB (inhibits), p27 (regulates), CycA (inhibits), Skp2 (inhibits)
- UbdH10: level 1 if not Cdh1; level 1 if Cdh1 and UbcH10 and (CycA or Cdc20 or CycB); otherwise 0
   inputs: Cdc20 (activates), CycB (activates), Cdh1 (inhibits), CycA (activates), UbdH10 (activates)
- Skp2: level 1 if not Cdh1 or not Rb; otherwise 0
   inputs: Rb (inhibits), Cdh1 (inhibits)